Pathway figure: Viral carcinogenesis pathway and differentially expressed genes in primary NSCLC tumors
Paper: Impact of viral presence in tumor on gene expression in non-small cell lung cancer. Youngchul Kim, et al. BMC Cancer. 2018;18:843. PMC6106745, Fig. 2
Text mining of the figure suggests these Homo sapiens genes: CDC42, CCR5, HPN, RHOA, CCR3, CCR4, ACTN4, CCR8

Caption: Viral carcinogenesis pathway and differentially expressed genes in primary NSCLC tumors. The viral carcinogenesis was displayed in part, focusing on three over-expressed genes in virus-infected Primary NSCLC tumors in comparison with uninfected primary tumors. Eclipse and rectangle boxes indicate viral product and host cellular target, respectively. a HPN (hepsin), b ACTN4 (actinin alpha 4), and c GP130 (interleukin 6 signal transducer) are host cellular targets of three different viral oncoproteins (HBx, Tax, and vIL-6) that lead to cell proliferation/survival, regulation of actin cytoskeleton, and proliferation angiogenesis, respectively
